4-coumarate--CoA ligase
Rhea reaction RHEA:19641

Enzyme classification: EC 6.2.1.12, 4-coumarate--CoA ligase
Equation: (E)-4-coumarate + ATP + CoA = (E)-4-coumaroyl-CoA + AMP + diphosphate
Participants:
- (E)-4-coumarate [trans-4-coumarate]: CHEBI:12876; formula C9H7O3, charge -1; SMILES O=C([O-])/C=C/c1ccc(O)cc1
- ATP [ATP(4−)]: CHEBI:30616; formula C10H12N5O13P3, charge -4; SMILES Nc1ncnc2c1ncn2[C@@H]1O[C@H](COP(=O)([O-])OP(=O)([O-])OP(=O)([O-])[O-])[C@@H](O)[C@H]1O
- CoA [coenzyme A(4−)]: CHEBI:57287; formula C21H32N7O16P3S, charge -4; SMILES CC(C)(COP(=O)([O-])OP(=O)([O-])OC[C@H]1O[C@@H](n2cnc3c(N)ncnc32)[C@H](O)[C@@H]1OP(=O)([O-])[O-])[C@@H](O)C(=O)NCCC(=O)NCCS
- (E)-4-coumaroyl-CoA [trans-4-coumaroyl-CoA(4−)]: CHEBI:85008; formula C30H38N7O18P3S, charge -4; SMILES CC(C)(COP(=O)([O-])OP(=O)([O-])OC[C@H]1O[C@@H](n2cnc3c(N)ncnc32)[C@H](O)[C@@H]1OP(=O)([O-])[O-])[C@@H](O)C(=O)NCCC(=O)NCCSC(=O)/C=C/c1ccc(O)cc1
- AMP [adenosine 5'-monophosphate(2−)]: CHEBI:456215; formula C10H12N5O7P, charge -2; SMILES Nc1ncnc2c1ncn2[C@@H]1O[C@H](COP(=O)([O-])[O-])[C@@H](O)[C@H]1O
- diphosphate [diphosphate(3−)]: CHEBI:33019; formula HO7P2, charge -3; SMILES O=P([O-])([O-])OP(=O)([O-])O
Reaction SMILES (left to right): O=C([O-])/C=C/C1=CC=C(O)C=C1.NC1=NC=NC2=C1N=CN2[C@@H]1O[C@H](COP(=O)([O-])OP(=O)([O-])OP(=O)([O-])[O-])[C@@H](O)[C@H]1O.CC(C)(COP(=O)([O-])OP(=O)([O-])OC[C@H]1O[C@@H](N2C=NC3=C2N=CN=C3N)[C@H](O)[C@@H]1OP(=O)([O-])[O-])[C@@H](O)C(=O)NCCC(=O)NCCS>>CC(C)(COP(=O)([O-])OP(=O)([O-])OC[C@H]1O[C@@H](N2C=NC3=C2N=CN=C3N)[C@H](O)[C@@H]1OP(=O)([O-])[O-])[C@@H](O)C(=O)NCCC(=O)NCCSC(=O)/C=C/C1=CC=C(O)C=C1.NC1=NC=NC2=C1N=CN2[C@@H]1O[C@H](COP(=O)([O-])[O-])[C@@H](O)[C@H]1O.O=P([O-])([O-])OP(=O)([O-])O
Status: approved, chemically balanced.
Gene Ontology function: GO:0016207 4-coumarate-CoA ligase activity
Cross-references: MetaCyc 4-COUMARATE--COA-LIGASE-RXN; KEGG R01616
Comment: Multi-step reaction: RHEA:72419 and RHEA:72423
Specific form of: a carboxylate + ATP + CoA = an acyl-CoA + AMP + diphosphate (RHEA:24336)

Enzymes curated in Swiss-Prot (47 proteins, 18 organisms):
- Arabidopsis thaliana (Mouse-ear cress): 4CLL3, 4-coumarate--CoA ligase-like 3 (Q3E6Y4; physiological direction left-to-right; by similarity); 4CL1, 4-coumarate--CoA ligase 1 (Q42524; physiological direction left-to-right; experimental; PMID:10417722); 4CLL6, 4-coumarate--CoA ligase-like 6 (Q84P24; physiological direction left-to-right; experimental; PMID:24838974); 4CLL2, 4-coumarate--CoA ligase-like 2 (Q84P25; physiological direction left-to-right; by similarity); 4CLL8, 4-coumarate--CoA ligase-like 8 (Q84P26; physiological direction left-to-right; by similarity); 4CLL1, 4-coumarate--CoA ligase-like 1 (Q9LQ12; physiological direction left-to-right; by similarity); 4CL4, 4-coumarate--CoA ligase 4 (Q9LU36; physiological direction left-to-right; experimental; PMID:14769935); 4CL2, 4-coumarate--CoA ligase 2 (Q9S725; physiological direction left-to-right; experimental; PMID:10417722); 4CL3, 4-coumarate--CoA ligase 3 (Q9S777; physiological direction left-to-right; experimental; PMID:10417722)
- Humulus lupulus (European hop): CCL1, 4-coumarate--CoA ligase CCL1 (M4ISH0; physiological direction left-to-right; experimental; PMID:23300257)
- Nicotiana tabacum (Common tobacco): 4CL1, 4-coumarate--CoA ligase 1 (O24145; physiological direction left-to-right; by similarity); 4CL2, 4-coumarate--CoA ligase 2 (O24146; physiological direction left-to-right; experimental; PMID:26412334, PMID:8819324)
- Oryza sativa subsp. japonica (Rice): 4CL1, 4-coumarate--CoA ligase 1 (P17814; physiological direction left-to-right; experimental; PMID:21807887, PMID:23246835); 4CLL1, 4-coumarate--CoA ligase-like 1 (Q0DV32; physiological direction left-to-right; by similarity); 4CLL4, 4-coumarate--CoA ligase-like 4 (Q10S72; physiological direction left-to-right; by similarity); 4CLL2, 4-coumarate--CoA ligase-like 2 (Q336M7; physiological direction left-to-right; by similarity); 4CL2, 4-coumarate--CoA ligase 2 (Q42982; physiological direction left-to-right; experimental; PMID:21807887, PMID:23246835); 4CL4, 4-coumarate--CoA ligase 4 (Q67W82; physiological direction left-to-right; experimental; PMID:21807887, PMID:23246835); 4CLL7, 4-coumarate--CoA ligase-like 7 (Q69RG7; physiological direction left-to-right; by similarity); 4CL3, 4-coumarate--CoA ligase 3 (Q6ETN3; physiological direction left-to-right; experimental; PMID:21807887, PMID:23246835); 4CLL3, 4-coumarate--CoA ligase-like 3 (Q6YYZ2; physiological direction left-to-right; by similarity); 4CL5, 4-coumarate--CoA ligase 5 (Q6ZAC1; physiological direction left-to-right; experimental; PMID:21807887, PMID:23246835); 4CLL5, 4-coumarate--CoA ligase-like 5 (Q7F1X5; physiological direction left-to-right; by similarity); 4CLL9, 4-coumarate--CoA ligase-like 9 (Q7XXL2; physiological direction left-to-right; by similarity); 4CLL8, Putative 4-coumarate--CoA ligase-like 8 (Q8GVF9; physiological direction left-to-right; by similarity); 4CLL6, 4-coumarate--CoA ligase-like 6 (Q8RU95; physiological direction left-to-right; by similarity)
- Petunia hybrida (Petunia): CNL, Trans-cinnamate:CoA ligase, peroxisomal (I3PB36; physiological direction left-to-right; experimental; PMID:22649270); 4CL1, 4-coumarate:CoA ligase 1 (I3PB37; physiological direction left-to-right; experimental; PMID:22649270)
- Streptomyces sp: fcs, Feruloyl-CoA synthase (S5M744; physiological direction left-to-right; experimental; PMID:23840666)
- Taxus baccata (English yew): PCL, Beta-phenylalanine coenzyme A ligase (A0A0E3JHZ7; physiological direction left-to-right; experimental; PMID:25899320)
- Taxus chinensis (Chinese yew) (Taxus wallichiana var. chinensis): PCL, Beta-phenylalanine coenzyme A ligase (A0AA38KJ08; physiological direction left-to-right; experimental; PMID:37897038)
- Cereibacter sphaeroides (strain ATCC 17023 / DSM 158 / JCM 6121 / CCUG 31486 / LMG 2827 / NBRC 12203 / NCIMB 8253 / ATH 2.4.1.) (Rhodobacter sphaeroides): pcl, 4-coumarate--CoA ligase (O54075)
- Dictyostelium discoideum (Social amoeba): 4cl1, Probable 4-coumarate--CoA ligase 1 (Q54P77; physiological direction left-to-right; by similarity); 4cl2, Probable 4-coumarate--CoA ligase 2 (Q54P78; physiological direction left-to-right; by similarity); 4cl3, Probable 4-coumarate--CoA ligase 3 (Q54P79; physiological direction left-to-right; by similarity)
- Glycine max (Soybean) (Glycine hispida): 4-coumarate--CoA ligase 1 (P31686; physiological direction left-to-right; by similarity); 4-coumarate--CoA ligase 2 (P31687; physiological direction left-to-right; by similarity)
- Halorhodospira halophila (Ectothiorhodospira halophila): pcl, 4-coumarate--CoA ligase (P42516)
- Narcissus pseudonarcissus (Daffodil): 4CL1, 4-coumarate-CoA ligase 1 (A0A2H5AIX5; physiological direction left-to-right; by similarity); 4CL2, 4-coumarate-CoA ligase 2 (A0A2H5AIY4; physiological direction left-to-right; by similarity)
- Petroselinum crispum (Parsley) (Petroselinum hortense): 4CL1, 4-coumarate--CoA ligase 1 (P14912; physiological direction left-to-right; by similarity); 4CL2, 4-coumarate--CoA ligase 2 (P14913; physiological direction left-to-right; by similarity)
- Pinus taeda (Loblolly pine): 4CL, 4-coumarate--CoA ligase (P41636; physiological direction left-to-right; by similarity)
- Rhodobacter capsulatus (strain ATCC BAA-309 / NBRC 16581 / SB1003): pcl, 4-coumarate--CoA ligase (O69140)
- Solanum tuberosum (Potato): 4CL1, 4-coumarate--CoA ligase 1 (P31684; physiological direction left-to-right; by similarity); 4CL2, 4-coumarate--CoA ligase 2 (P31685; physiological direction left-to-right; by similarity)
- Vanilla planifolia (Vanilla): 4CL, 4-coumarate--CoA ligase (O24540; physiological direction left-to-right; by similarity)

Literature: PMID:38474023, PMID:26412334, PMID:22129213, PMID:31394723, PMID:4699252, PMID:21807887, PMID:22649270
